Reaction: Benzyloxycarbonyl-Tyr (MNXM164588) + serinamide (MNXM59537) = Benzyloxycarbonyl-Tyr-Ser-NH2 (MNXM167242) + H2O (WATER)
Not balanced or not checked.
Compounds:
- Benzyloxycarbonyl-Tyr (MNXM164588; sabiorkM:29542)
- serinamide (MNXM59537; metacycM:CPD0-1377), C3H9N2O2, charge 1, SMILES NC(=O)C([NH3+])CO
- Benzyloxycarbonyl-Tyr-Ser-NH2 (MNXM167242; sabiorkM:29544)
- H2O (WATER; mnx:WATER), H2O, charge 0, SMILES [H]O[H]

The same reaction in each source database:
- SABIO-RK: H2O + Benzyloxycarbonyl-Tyr-Ser-NH2 = Serinamide + Benzyloxycarbonyl-Tyr

Names: thermolysin
EC numbers: 3.4.24.27 (thermolysin)
Source identifiers: SABIO-RK 13864
MetaNetX MNXR132406
